# FBXO45
Organism: Homo sapiens
Identifier: P0C2W1
Protein name: F-box/SPRY domain-containing protein 1

Regulation collected from pathway and interaction resources:
1. Binding partners, no direction known: MYCBP2 [HINT, Lit-BM-17; PMID 24992930, 29997255, 33961781, 19398581, 25143387]; SKP1 [HINT, Lit-BM-17; PMID 24992930, 33961781, 19398581, 25143387, 27705803]

Intercellular roles and location: ecm, extracellular, intracellular, secreted